Ecoli-GEM: Lipopolysaccharide Biosynthesis / Recycling
Organism: Escherichia coli str. K-12 substr. MG1655
72 reactions and 59 genes.

1. 3-hydroxybenzoyl-CoA thioesterase (3HBZCT)
   3-hydroxybenzoyl-CoA + H2O → 3-Hydroxybenzoate + Coenzyme A  (cytosol)
   Genes: entH [b0597]

2. Enterobacterial common antigen transferase (flippase, cytoplasm to periplasm) (ECAtpp)
   Undecaprenyl-diphospho N-acetylglucosamine-N-acetylmannosaminuronate-N-acetamido-4,6-dideoxy-D-galactose [cytosol] → Undecaprenyl-diphospho N-acetylglucosamine-N-acetylmannosaminuronate-N-acetamido-4,6-dideoxy-D-galactose [periplasm]
   Genes: wzxE [b3792]

3. Enterobacterial common antigen polymerase (periplasm) (ECAP1pp)
   2 Undecaprenyl-diphospho N-acetylglucosamine-N-acetylmannosaminuronate-N-acetamido-4,6-dideoxy-D-galactose → (enterobacterial common antigen)x2 undecaprenyl-diphosphate + H+ + Undecaprenyl diphosphate  (periplasm)
   Genes: wzzE [b3785] and wzyE [b3793] and wzxE [b3792]

4. Enterobacterial common antigen polymerase (periplasm) (ECAP2pp)
   (enterobacterial common antigen)x2 undecaprenyl-diphosphate + Undecaprenyl-diphospho N-acetylglucosamine-N-acetylmannosaminuronate-N-acetamido-4,6-dideoxy-D-galactose → (enterobacterial common antigen)x3 undecaprenyl-diphosphate + H+ + Undecaprenyl diphosphate  (periplasm)
   Genes: wzzE [b3785] and wzyE [b3793] and wzxE [b3792]

5. Enterobacterial common antigen polymerase (periplasm) (ECAP3pp)
   (enterobacterial common antigen)x3 undecaprenyl-diphosphate + Undecaprenyl-diphospho N-acetylglucosamine-N-acetylmannosaminuronate-N-acetamido-4,6-dideoxy-D-galactose → (enterobacterial common antigen)x4 undecaprenyl-diphosphate + H+ + Undecaprenyl diphosphate  (periplasm)
   Genes: wzzE [b3785] and wzyE [b3793] and wzxE [b3792]

6. Enterobacterial common antigen (x4) O-antigen ligase (periplasm) (ECA4OALpp)
   Core oligosaccharide lipid A + (enterobacterial common antigen)x4 undecaprenyl-diphosphate → (enterobacterial common antigen)x4 core oligosaccharide lipid A + H+ + Undecaprenyl diphosphate  (periplasm)
   Genes: waaL [b3622]

7. Enterobacterial common antigen (x4) core oligosaccharide lipid A transport via ABC system (periplasm to extracellular) (ECA4COLIPAabctex)
   ATP [cytosol] + (enterobacterial common antigen)x4 core oligosaccharide lipid A [periplasm] + H2O [cytosol] → ADP [cytosol] + (enterobacterial common antigen)x4 core oligosaccharide lipid A [extracellular space] + H+ [cytosol] + Phosphate [cytosol]
   Genes: lptG [b4262] and lptF [b4261] and lptC [b3199] and lptB [b3201] and lptA [b3200] and lptD [b0054] and lptE [b0641]

8. Lipid A core kinase (periplasm) (COLIPAKpp)
   Core oligosaccharide lipid A + Undecaprenyl diphosphate → Core oligosaccharide lipid A diphosphate + Undecaprenyl phosphate  (periplasm)
   Genes: lpxT [b2174]

9. Core oligosaccharide lipid A diphosphate transport via ABC system (periplasm to extracellular) (COLIPAPabctex)
   ATP [cytosol] + Core oligosaccharide lipid A diphosphate [periplasm] + H2O [cytosol] → ADP [cytosol] + Core oligosaccharide lipid A diphosphate [extracellular space] + H+ [cytosol] + Phosphate [cytosol]
   Genes: lptG [b4262] and lptF [b4261] and lptC [b3199] and lptB [b3201] and lptA [b3200] and lptD [b0054] and lptE [b0641]

10. Undecaprenyl phosphate transport (cytoplasm to periplasm) (UDCPPtppi)
   Undecaprenyl phosphate [periplasm] → Undecaprenyl phosphate [cytosol]

11. Undecaprenyl phosphate-L-Ara4FN transferase (UPLA4FNT)
   Undecaprenyl phosphate + Uridine 5''-diphospho-{beta}-4-deoxy-4-formamido-L-arabinose → Undecaprenyl phosphate-4-amino-4-formyl-L-arabinose + UDP  (cytosol)
   Genes: arnC [b2254]

12. Undecaprenyl phosphate-L-Ara4FN formylase (UPLA4FNF)
   H2O + Undecaprenyl phosphate-4-amino-4-formyl-L-arabinose → Formate + Undecaprenyl phosphate-4-amino-4-deoxy-L-arabinose  (cytosol)
   Genes: arnD [b2256]

13. Transport (cytoplasm to periplasm) (ULA4Ntppi)
   Undecaprenyl phosphate-4-amino-4-deoxy-L-arabinose [cytosol] → Undecaprenyl phosphate-4-amino-4-deoxy-L-arabinose [periplasm]
   Genes: arnF [b2258] and arnE [b4544]

14. 4-amino-4-deoxy-L-arabinotransferase (LPS lipid A modification, periplasmic face of membrane)) (LA4NTpp)
   Core oligosaccharide lipid A + Undecaprenyl phosphate-4-amino-4-deoxy-L-arabinose → 4-Amino-4-deoxy-L-arabinose modified core oligosaccharide lipid A + Undecaprenyl phosphate  (periplasm)
   Genes: arnT [b2257]

15. Arabinose modified core oligosaccharide lipid A transport via ABC system (periplasm to extracellular) (ACOLIPAabctex)
   4-Amino-4-deoxy-L-arabinose modified core oligosaccharide lipid A [periplasm] + ATP [cytosol] + H2O [cytosol] → 4-Amino-4-deoxy-L-arabinose modified core oligosaccharide lipid A [extracellular space] + ADP [cytosol] + H+ [cytosol] + Phosphate [cytosol]
   Genes: lptG [b4262] and lptF [b4261] and lptC [b3199] and lptB [b3201] and lptA [b3200] and lptD [b0054] and lptE [b0641]

16. KDO(2)-lipid IV A transport via ABC system (periplasm to extracellular) (K2L4Aabctex)
   ATP [cytosol] + H2O [cytosol] + KDO(2)-lipid IV(A) [periplasm] → ADP [cytosol] + H+ [cytosol] + KDO(2)-lipid IV(A) [extracellular space] + Phosphate [cytosol]
   Genes: lptG [b4262] and lptF [b4261] and lptC [b3199] and lptB [b3201] and lptA [b3200] and lptD [b0054] and lptE [b0641]

17. 3-deoxy -D-manno-octulosonic -acid 8-phosphate synthase (KDOPS), EC 2.5.1.55
   D-Arabinose 5-phosphate + H2O + Phosphoenolpyruvate → 3-Deoxy-D-manno-octulosonate 8-phosphate + Phosphate  (cytosol)
   Genes: kdsA [b1215]

18. 3-deoxy-manno-octulosonate-8-phosphatase (KDOPP), EC 3.1.3.45
   H2O + 3-Deoxy-D-manno-octulosonate 8-phosphate → 3-Deoxy-D-manno-2-octulosonate + Phosphate  (cytosol)
   Genes: kdsC [b3198]

19. 3-deoxy-manno-octulosonate cytidylyltransferase (KDOCT2), EC 2.7.7.38
   CTP + 3-Deoxy-D-manno-2-octulosonate → CMP-3-deoxy-D-manno-octulosonate + Diphosphate  (cytosol)
   Genes: kdsB [b0918]

20. 3-deoxy-D-manno-octulosonic acid transferase (MOAT), EC 2.4.99.12
   CMP-3-deoxy-D-manno-octulosonate + 2,3,2'3'-Tetrakis(beta-hydroxymyristoyl)-D-glucosaminyl-1,6-beta-D-glucosamine 1,4'-bisphosphate → CMP + H+ + KDO-lipid IV(A)  (cytosol)
   Genes: waaA [b3633]

21. 3-deoxy-D-manno-octulosonic acid transferase (MOAT2), EC 2.4.99.13
   CMP-3-deoxy-D-manno-octulosonate + KDO-lipid IV(A) → CMP + H+ + KDO(2)-lipid IV(A)  (cytosol)
   Genes: waaA [b3633]

22. Endotoxin Synthesis (lauroyl transferase) (EDTXS1), EC 2.3.1.241
   Dodecanoyl-ACP (n-C12:0ACP) + KDO(2)-lipid IV(A) → Acyl carrier protein + KDO(2)-lipid IV(A) with laurate  (cytosol)
   Genes: lpxL [b1054]

23. UDP-N-acetylglucosamine acyltransferase (UAGAAT), EC 2.3.1.129
   (R)-3-Hydroxytetradecanoyl-[acyl-carrier protein] + UDP-N-acetyl-D-glucosamine ⇌ Acyl carrier protein + UDP-3-O-(3-hydroxytetradecanoyl)-N-acetylglucosamine  (cytosol)
   Genes: acpP [b1094] and lpxA [b0181]

24. UDP-3-O-acetylglucosamine deacetylase (UHGADA), EC 3.5.1.108
   H2O + UDP-3-O-(3-hydroxytetradecanoyl)-N-acetylglucosamine → Acetate + UDP-3-O-(3-hydroxytetradecanoyl)-D-glucosamine  (cytosol)
   Genes: lpxC [b0096]

25. UDP-3-O-(3-hydroxymyristoyl)glucosamine acyltransferase (U23GAAT), EC 2.3.1.191
   (R)-3-Hydroxytetradecanoyl-[acyl-carrier protein] + UDP-3-O-(3-hydroxytetradecanoyl)-D-glucosamine → Acyl carrier protein + H+ + UDP-2,3-bis(3-hydroxytetradecanoyl)glucosamine  (cytosol)
   Genes: lpxD [b0179]

26. Lipid A disaccaride synthase (LPADSS), EC 2.4.1.182
   2,3-Bis(3-hydroxytetradecanoyl)-beta-D-glucosaminyl 1-phosphate + UDP-2,3-bis(3-hydroxytetradecanoyl)glucosamine → H+ + Lipid A Disaccharide + UDP  (cytosol)
   Genes: lpxB [b0182]

27. Tetraacyldisaccharide 4'kinase (TDSK), EC 2.7.1.130
   ATP + Lipid A Disaccharide → ADP + H+ + 2,3,2'3'-Tetrakis(beta-hydroxymyristoyl)-D-glucosaminyl-1,6-beta-D-glucosamine 1,4'-bisphosphate  (cytosol)
   Genes: lpxK [b0915]

28. UDP-sugar hydrolase (USHD), EC 3.6.1.54
   H2O + UDP-2,3-bis(3-hydroxytetradecanoyl)glucosamine → 2 H+ + 2,3-Bis(3-hydroxytetradecanoyl)-beta-D-glucosaminyl 1-phosphate + UMP  (cytosol)
   Genes: lpxH [b0524]

29. Endotoxin Synthesis (myristoyl transferase) (EDTXS2), EC 2.3.1.243
   KDO(2)-lipid IV(A) with laurate + Myristoyl-ACP (n-C14:0ACP) → Acyl carrier protein + KDO(2)-lipid (A)  (cytosol)
   Genes: lpxM [b1855]

30. Heptosyltransferase I (LPS core synthesis) (HEPT1), EC 2.4
   ADP-L-glycero-D-manno-heptose + KDO(2)-lipid (A) → ADP + H+ + Heptosyl-kdo2-lipidA  (cytosol)
   Genes: waaC [b3621]

31. Heptosyltransferase II (LPS core synthesis) (HEPT2), EC 2
   ADP-L-glycero-D-manno-heptose + Heptosyl-kdo2-lipidA → ADP + H+ + Heptosyl-heptosyl-kdo2-lipidA  (cytosol)
   Genes: waaF [b3620]

32. LPS heptose kinase I (LPS core synthesis) (HEPK1)
   ATP + Heptosyl-heptosyl-kdo2-lipidA → ADP + H+ + Phospho-heptosyl-heptosyl-kdo2-lipidA  (cytosol)
   Genes: waaP [b3630]

33. Heptosyltransferase III (LPS core synthesis) (HEPT3)
   ADP-L-glycero-D-manno-heptose + Phospho-heptosyl-heptosyl-kdo2-lipidA → ADP + H+ + Heptosyl-phospho-heptosyl-heptosyl-kdo2-lipidA  (cytosol)
   Genes: waaQ [b3632]

34. LPS heptose kinase II (LPS core synthesis) (HEPK2)
   ATP + Heptosyl-phospho-heptosyl-heptosyl-kdo2-lipidA → ADP + H+ + Phospho-heptosyl-phospho-heptosyl-heptosyl-kdo2-lipidA  (cytosol)
   Genes: waaY [b3625]

35. 3-deoxy-D-manno-octulosonic acid transferase III (LPS core biosynthesis) (MOAT3C)
   CMP-3-deoxy-D-manno-octulosonate + Phospho-heptosyl-phospho-heptosyl-heptosyl-kdo2-lipidA → CMP + H+ + Kdo-phospho-heptosyl-phospho-heptosyl-heptosyl-kdo2-lipidA  (cytosol)
   Genes: waaZ [b3624]

36. Rhamnosyltransferase I (LPS core biosynthesis) (RHAT1)
   DTDP-L-rhamnose + Kdo-phospho-heptosyl-phospho-heptosyl-heptosyl-kdo2-lipidA → DTDP + H+ + Inner core oligosaccharide lipid A (E coli)  (cytosol)
   Genes: waaS [b3629]

37. Glucosyltransferase I (LPS core synthesis) (GLCTR1)
   Inner core oligosaccharide lipid A (E coli) + UDPglucose → Glucosyl-inner core oligosaccharide lipid A + H+ + UDP  (cytosol)
   Genes: waaG [b3631]

38. Galactosyltransferase I (LPS core synthesis) (GALT1)
   Glucosyl-inner core oligosaccharide lipid A + UDPglucose → Galactosyl-glucosyl-inner core oligosaccharide lipid A + H+ + UDP  (cytosol)
   Genes: waaB [b3628]

39. Glucosyltransferase II (LPS core synthesis) (GLCTR2)
   Galactosyl-glucosyl-inner core oligosaccharide lipid A + UDPglucose → Glucosyl-galactosyl-glucosyl-inner core oligosaccharide lipid A + H+ + UDP  (cytosol)
   Genes: waaO [b3627]

40. Glucosyltransferase III (LPS core synthesis) (GLCTR3)
   Glucosyl-galactosyl-glucosyl-inner core oligosaccharide lipid A + UDPglucose → Glucosyl-glucosyl-galactosyl-glucosyl-inner core oligosaccharide lipid A + H+ + UDP  (cytosol)
   Genes: waaJ [b3626]

41. Heptosyltransferase IV (LPS core synthesis) (HEPT4), EC 2.4.1.56
   ADP-L-glycero-D-manno-heptose + Glucosyl-glucosyl-galactosyl-glucosyl-inner core oligosaccharide lipid A → ADP + Core oligosaccharide lipid A + H+  (cytosol)
   Genes: waaU [b3623]

42. Core oligosaccharide lipid A transport via ABC system (periplasm) (COLIPAabcpp)
   ATP [cytosol] + Core oligosaccharide lipid A [cytosol] + H2O [cytosol] → ADP [cytosol] + Core oligosaccharide lipid A [periplasm] + H+ [cytosol] + Phosphate [cytosol]
   Genes: msbA [b0914]

43. Core oligosaccharide lipid A transport via ABC system (periplasm to extracellular) (COLIPAabctex)
   ATP [cytosol] + Core oligosaccharide lipid A [periplasm] + H2O [cytosol] → ADP [cytosol] + Core oligosaccharide lipid A [extracellular space] + H+ [cytosol] + Phosphate [cytosol]
   Genes: lptE [b0641] and lptA [b3200] and lptG [b4262] and lptB [b3201] and lptC [b3199] and lptD [b0054] and lptF [b4261]

44. Core oligosaccharide lipid A:hexadecanoate transferase (n-C16:0) (extracellular membrane) (LIPAHT2ex)
   Core oligosaccharide lipid A + H+ + Hexadecanoate (n-C16:0) → H2O + Hepta-acylated core oligosaccharide lipid A (E. coli)  (extracellular space)
   Genes: pagP [b0622]

45. O16 anitgen (x4) ligase (periplasm) (O16A4Lpp)
   Core oligosaccharide lipid A + (O16 antigen)x4 undecaprenyl diphosphate → H+ + (O16 antigen)x4 core oligosaccharide lipid A + Undecaprenyl diphosphate  (periplasm)
   Genes: waaL [b3622]

46. O16 antigen (x4) core oligosaccharide lipid A transport via ABC system (periplasm to extracellular) (O16A4COLIPAabctex)
   ATP [cytosol] + H2O [cytosol] + (O16 antigen)x4 core oligosaccharide lipid A [periplasm] → ADP [cytosol] + H+ [cytosol] + (O16 antigen)x4 core oligosaccharide lipid A [extracellular space] + Phosphate [cytosol]
   Genes: lptG [b4262] and lptF [b4261] and lptC [b3199] and lptB [b3201] and lptA [b3200] and lptD [b0054] and lptE [b0641]

47. Lipid A transport via ABC system (periplasm) (LIPAabcpp)
   ATP [cytosol] + H2O [cytosol] + KDO(2)-lipid (A) [cytosol] → ADP [cytosol] + H+ [cytosol] + KDO(2)-lipid (A) [periplasm] + Phosphate [cytosol]
   Genes: msbA [b0914]

48. Lipid A transport via ABC system (periplasm to extracellular) (LIPAabctex)
   ATP [cytosol] + H2O [cytosol] + KDO(2)-lipid (A) [periplasm] → ADP [cytosol] + H+ [cytosol] + KDO(2)-lipid (A) [extracellular space] + Phosphate [cytosol]
   Genes: lptG [b4262] and lptF [b4261] and lptC [b3199] and lptB [b3201] and lptA [b3200] and lptD [b0054] and lptE [b0641]

49. Lipid A:hexadecanoate transferase (n-C16:0) (extracellular membrane) (LIPAHTex)
   H+ + Hexadecanoate (n-C16:0) + KDO(2)-lipid (A) → H2O + Hepta-acylated KDO(2)-lipid (A)  (extracellular space)
   Genes: pagP [b0622]

50. Phosphoethanolamine transferase (c-C16:1) (PETNT161pp)
   KDO(2)-lipid (A) + Phosphatidylethanolamine (dihexadec-9enoyl, n-C16:1) → 1,2-Diacyl-sn-glycerol (dihexadec-9-enoyl, n-C16:1) + Phosphoethanolamine KDO(2)-lipid (A)  (periplasm)
   Genes: eptB [b3546]

51. Phosphoethanolamine lipid A transport via ABC system (periplasm to extracellular) (ENLIPAabctex)
   ATP [cytosol] + Phosphoethanolamine KDO(2)-lipid (A) [periplasm] + H2O [cytosol] → ADP [cytosol] + Phosphoethanolamine KDO(2)-lipid (A) [extracellular space] + H+ [cytosol] + Phosphate [cytosol]
   Genes: lptG [b4262] and lptF [b4261] and lptC [b3199] and lptB [b3201] and lptA [b3200] and lptD [b0054] and lptE [b0641]

52. Phosphoethanolamine transferase (c-C16:1) (PETNT181pp)
   KDO(2)-lipid (A) + Phosphatidylethanolamine (dioctadec-11-enoyl, n-C18:1) → 1,2-Diacyl-sn-glycerol (dioctadec-11-enoyl, n-C18:1) + Phosphoethanolamine KDO(2)-lipid (A)  (periplasm)
   Genes: eptB [b3546]

53. Endotoxin Synthesis (palmitoleoyl ACP) (EDTXS3)
   Cis-hexadec-9-enoyl-[acyl-carrier protein] (n-C16:1) + KDO(2)-lipid IV(A) → Acyl carrier protein + KDO(2)-lipid IV(A) with palmitoleoyl  (cytosol)
   Genes: lpxP [b2378]

54. Endotoxin Synthesis (myristoyl transferase) (EDTXS4)
   KDO(2)-lipid IV(A) with palmitoleoyl + Myristoyl-ACP (n-C14:0ACP) → Acyl carrier protein + Cold adapted KDO(2)-lipid (A)  (cytosol)
   Genes: lpxM [b1855]

55. Lipid (cold) A transport via ABC system (periplasm) (LIPACabcpp)
   ATP [cytosol] + H2O [cytosol] + Cold adapted KDO(2)-lipid (A) [cytosol] → ADP [cytosol] + H+ [cytosol] + Cold adapted KDO(2)-lipid (A) [periplasm] + Phosphate [cytosol]
   Genes: msbA [b0914]

56. Cold lipid A transport via ABC system (periplasm to extracellular) (CLIPAabctex)
   ATP [cytosol] + H2O [cytosol] + Cold adapted KDO(2)-lipid (A) [periplasm] → ADP [cytosol] + H+ [cytosol] + Cold adapted KDO(2)-lipid (A) [extracellular space] + Phosphate [cytosol]
   Genes: lptG [b4262] and lptF [b4261] and lptC [b3199] and lptB [b3201] and lptA [b3200] and lptD [b0054] and lptE [b0641]

57. Rhamanosyl-N-acetylglucosamyl-undecaprenyl diphosphate O-acetyltransferase (LPS O16 antigen biosynthesis) (O16AT)
   Acetyl-CoA + Rhamanosyl-N-acetylglucosamyl-undecaprenyl diphosphate → O-acetyl-rhamanosyl-N-acetylglucosamyl-undecaprenyl diphosphate + Coenzyme A  (cytosol)
   Genes: wbbJ [b2033]

58. Glucosyltransferase I (LPS O16 antigen biosynthesis) (O16GLCT1)
   O-acetyl-rhamanosyl-N-acetylglucosamyl-undecaprenyl diphosphate + UDPglucose → Glucosyl-O-acetyl-rhamanosyl-N-acetylglucosamyl-undecaprenyl diphosphate + H+ + UDP  (cytosol)
   Genes: wbbK [b2032]

59. Galactofuranosyltransferase (LPS O16 antigen biosynthesis) (O16GALFT)
   Glucosyl-O-acetyl-rhamanosyl-N-acetylglucosamyl-undecaprenyl diphosphate + UDP-D-galacto-1,4-furanose → Galactofuranosyl-glucosyl-O-acetyl-rhamanosyl-N-acetylglucosamyl-undecaprenyl diphosphate + H+ + UDP  (cytosol)
   Genes: wbbI [b2034]

60. Glucosyltransferase II (LPS O16 antigen biosynthesis) (O16GLCT2)
   Galactofuranosyl-glucosyl-O-acetyl-rhamanosyl-N-acetylglucosamyl-undecaprenyl diphosphate + UDPglucose → H+ + O16 antigen undecaprenyl diphosphate + UDP  (cytosol)

61. O16 antigen (flippase, cytoplasm to periplasm) (O16AUNDtpp)
   O16 antigen undecaprenyl diphosphate [cytosol] → O16 antigen undecaprenyl diphosphate [periplasm]
   Genes: rfbX [b2037]

62. O16 antigen polymerase (periplasm) (O16AP1pp)
   2 O16 antigen undecaprenyl diphosphate → H+ + (O16 antigen)x2 undecaprenyl diphosphate + Undecaprenyl diphosphate  (periplasm)
   Genes: wzzB [b2027] and wbbH [b2035]

63. O16 antigen polymerase (periplasm) (O16AP2pp)
   (O16 antigen)x2 undecaprenyl diphosphate + O16 antigen undecaprenyl diphosphate → H+ + (O16 antigen)x3 undecaprenyl diphosphate + Undecaprenyl diphosphate  (periplasm)
   Genes: wzzB [b2027] and wbbH [b2035]

64. O16 antigen polymerase (periplasm) (O16AP3pp)
   (O16 antigen)x3 undecaprenyl diphosphate + O16 antigen undecaprenyl diphosphate → H+ + (O16 antigen)x4 undecaprenyl diphosphate + Undecaprenyl diphosphate  (periplasm)
   Genes: wzzB [b2027] and wbbH [b2035]

65. Sedoheptulose 7-phosphate isomerase (S7PI), EC 5.3.1.28
   Sedoheptulose 7-phosphate → D-Glycero-D-manno-heptose 7-phosphate  (cytosol)
   Genes: gmhA [b0222]

66. D-glycero-D-manno-heptose 7-phosphate kinase (GMHEPK)
   ATP + D-Glycero-D-manno-heptose 7-phosphate → ADP + D-Glycero-D-manno-heptose 1,7-bisphosphate + H+  (cytosol)
   Genes: hldE [b3052]

67. D-glycero-D-manno-heptose 1,7-bisphosphate phosphatase (GMHEPPA)
   D-Glycero-D-manno-heptose 1,7-bisphosphate + H2O → D-Glycero-D-manno-heptose 1-phosphate + Phosphate  (cytosol)
   Genes: gmhB [b0200]

68. D-glycero-D-manno-hepose 1-phosphate adenyltransferase (GMHEPAT), EC 2.7.7.70
   ATP + D-Glycero-D-manno-heptose 1-phosphate + H+ → ADP-D-glycero-D-manno-heptose + Diphosphate  (cytosol)
   Genes: hldE [b3052]

69. ADP-D-glycero-D-manno-heptose epimerase (AGMHE), EC 5.1.3.20
   ADP-D-glycero-D-manno-heptose → ADP-L-glycero-D-manno-heptose  (cytosol)
   Genes: rfaD [b3619]

70. UDP-glucuronate C-4'' decarboxylase (UDPGDC), EC 1.1.1.305
   Nicotinamide adenine dinucleotide + UDP-D-glucuronate → CO2 + Nicotinamide adenine dinucleotide - reduced + UDP-4-keto-pyranose  (cytosol)
   Genes: arnA [b2255]

71. UDP-4''-ketopentose:UDP-4-amino-4-deoxy-L-arabinose aminotransferase (UDPKAAT), EC 2.6.1.87
   L-Glutamate + UDP-4-keto-pyranose ⇌ 2-Oxoglutarate + Uridine 5''-diphospho-{beta}-4-deoxy-4-amino-L-arabinose  (cytosol)
   Genes: arnB [b2253]

72. UDP-L-Ara4N formyltransferase (ULA4NFT), EC 2.1.2.13
   10-Formyltetrahydrofolate + Uridine 5''-diphospho-{beta}-4-deoxy-4-amino-L-arabinose → H+ + 5,6,7,8-Tetrahydrofolate + Uridine 5''-diphospho-{beta}-4-deoxy-4-formamido-L-arabinose  (cytosol)
   Genes: arnA [b2255]

Genes: entH, lptG, lptF, lptC, lptB, lptA, lptD, lptE, rfaD, lpxT, msbA, waaL, wzzE, wzyE, wzxE, lpxL, lpxM, lpxP, waaB, waaG, waaO, waaJ, hldE, gmhB, waaP, waaY, waaC, waaF, waaQ, waaU, kdsB, kdsC, kdsA, arnT, pagP, lpxB, waaA, waaZ, wzzB, wbbH, wbbJ, rfbX, wbbI, wbbK, eptB, waaS, gmhA, lpxK, lpxD, acpP, lpxA, arnA, arnB, lpxC, arnF, arnE, arnD, arnC, lpxH